# IL1A
Organism: Homo sapiens
Identifier: P01583
Protein name: Interleukin-1 alpha

Regulation collected from pathway and interaction resources:
- CAPN1 (Calpain-1 catalytic subunit) activates IL1A [HPRD, KEGG; PMID 7499244]
- CASP1 (Caspase-1) activates IL1A [HPRD, SPIKE; PMID 18329368]
- Signalling regulators without a cited paper, each activates IL1A: CD4, ENPEP, IFNA1, IL6, PDGFA, SELE, TP63 [Wang]; FAM111B [KEGG]; FAS, IL1B, TNF [Cui2007, Wang]
- Signalling regulators without a cited paper, each inhibits IL1A: IFNA2, IFNG, IL10 [Wang]; IL1RN [CellChatDB-cofactors, Wang]
- NFKB1 complex induces transcription of IL1A [CytReg, ExTRI, TRRUST; PMID 12218154, 17513725, 17612514, 21106671, 21131967, 21139583, 23195252, 24798100, 27076634, 27371733, 8605359, 8688489, 9439980]
- NFKB1+NFKB2 complex induces transcription of IL1A [CytReg, ExTRI, TRRUST; PMID 12218154, 17513725, 17612514, 21106671, 21131967, 21139583, 23195252, 24798100, 27076634, 27371733, 8605359, 8688489, 9439980]
- NFKB1+REL complex induces transcription of IL1A [CytReg, ExTRI, TRRUST; PMID 12218154, 17513725, 17612514, 21106671, 21131967, 21139583, 23195252, 24798100, 27076634, 27371733, 8605359, 8688489, 9439980]
- NFKB1+RELA complex induces transcription of IL1A [CytReg, ExTRI, TRRUST; PMID 12218154, 17513725, 17612514, 21106671, 21131967, 21139583, 23195252, 24798100, 27076634, 27371733, 8605359, 8688489, 9439980]
- NFKB1+RELB complex induces transcription of IL1A [CytReg, ExTRI, TRRUST; PMID 12218154, 17513725, 17612514, 21106671, 21131967, 21139583, 23195252, 24798100, 27076634, 27371733, 8605359, 8688489, 9439980]
- NFKB2 complex induces transcription of IL1A [CytReg, ExTRI, TRRUST; PMID 12218154, 17513725, 17612514, 21106671, 21131967, 21139583, 23195252, 24798100, 27076634, 27371733, 8605359, 8688489, 9439980]
- NFKB2+REL complex induces transcription of IL1A [CytReg, ExTRI, TRRUST; PMID 12218154, 17513725, 17612514, 21106671, 21131967, 21139583, 23195252, 24798100, 27076634, 27371733, 8605359, 8688489, 9439980]
- NFKB2+RELA complex induces transcription of IL1A [CytReg, ExTRI, TRRUST; PMID 12218154, 17513725, 17612514, 21106671, 21131967, 21139583, 23195252, 24798100, 27076634, 27371733, 8605359, 8688489, 9439980]
- NFKB2+RELB complex induces transcription of IL1A [CytReg, ExTRI, TRRUST; PMID 12218154, 17513725, 17612514, 21106671, 21131967, 21139583, 23195252, 24798100, 27076634, 27371733, 8605359, 8688489, 9439980]
- REL complex induces transcription of IL1A [CytReg, ExTRI, TRRUST; PMID 12218154, 17513725, 17612514, 21106671, 21131967, 21139583, 23195252, 24798100, 27076634, 27371733, 8605359, 8688489, 9439980]
- RELA complex induces transcription of IL1A [CytReg, ExTRI, TRRUST; PMID 12218154, 17513725, 17612514, 21106671, 21131967, 21139583, 23195252, 24798100, 27076634, 27371733, 8605359, 8688489, 9439980]
- RELA+RELB complex induces transcription of IL1A [CytReg, ExTRI, TRRUST; PMID 12218154, 17513725, 17612514, 21106671, 21131967, 21139583, 23195252, 24798100, 27076634, 27371733, 8605359, 8688489, 9439980]
- RELB complex induces transcription of IL1A [CytReg, ExTRI, TRRUST; PMID 12218154, 17513725, 17612514, 21106671, 21131967, 21139583, 23195252, 24798100, 27076634, 27371733, 8605359, 8688489, 9439980]
- REL+RELA complex induces transcription of IL1A [CytReg, ExTRI, TRRUST; PMID 12218154, 17513725, 17612514, 21106671, 21131967, 21139583, 23195252, 24798100, 27076634, 27371733, 8605359, 8688489, 9439980]
- REL+RELB complex induces transcription of IL1A [CytReg, ExTRI, TRRUST; PMID 12218154, 17513725, 17612514, 21106671, 21131967, 21139583, 23195252, 24798100, 27076634, 27371733, 8605359, 8688489, 9439980]
- FOSB+JUN complex induces transcription of IL1A [CytReg, DoRothEA-A, ExTRI, HTRI, NTNU.Curated, TRRUST; PMID 11410524, 19299558, 7806493, 8688489, 8884985, 8939459]
- FOSB+JUNB complex induces transcription of IL1A [CytReg, DoRothEA-A, ExTRI, HTRI, NTNU.Curated, TRRUST; PMID 11410524, 19299558, 7806493, 8688489, 8884985, 8939459]
- FOSB+JUND complex induces transcription of IL1A [CytReg, DoRothEA-A, ExTRI, HTRI, NTNU.Curated, TRRUST; PMID 11410524, 19299558, 7806493, 8688489, 8884985, 8939459]
- FOSL1+JUN complex induces transcription of IL1A [CytReg, DoRothEA-A, ExTRI, HTRI, NTNU.Curated, TRRUST; PMID 11410524, 19299558, 7806493, 8688489, 8884985, 8939459]
- FOSL1+JUNB complex induces transcription of IL1A [CytReg, DoRothEA-A, ExTRI, HTRI, NTNU.Curated, TRRUST; PMID 11410524, 19299558, 7806493, 8688489, 8884985, 8939459]
- FOSL1+JUND complex induces transcription of IL1A [CytReg, DoRothEA-A, ExTRI, HTRI, NTNU.Curated, TRRUST; PMID 11410524, 19299558, 7806493, 8688489, 8884985, 8939459]
- FOSL2+JUN complex induces transcription of IL1A [CytReg, DoRothEA-A, ExTRI, HTRI, NTNU.Curated, TRRUST; PMID 11410524, 19299558, 7806493, 8688489, 8884985, 8939459]
- FOSL2+JUNB complex induces transcription of IL1A [CytReg, DoRothEA-A, ExTRI, HTRI, NTNU.Curated, TRRUST; PMID 11410524, 19299558, 7806493, 8688489, 8884985, 8939459]
- FOSL2+JUND complex induces transcription of IL1A [CytReg, DoRothEA-A, ExTRI, HTRI, NTNU.Curated, TRRUST; PMID 11410524, 19299558, 7806493, 8688489, 8884985, 8939459]
- FOS+JUN complex induces transcription of IL1A [CytReg, DoRothEA-A, ExTRI, HTRI, NTNU.Curated, TRRUST; PMID 11410524, 19299558, 7806493, 8688489, 8884985, 8939459]
- FOS+JUNB complex induces transcription of IL1A [CytReg, DoRothEA-A, ExTRI, HTRI, NTNU.Curated, TRRUST; PMID 11410524, 19299558, 7806493, 8688489, 8884985, 8939459]
- FOS+JUND complex induces transcription of IL1A [CytReg, DoRothEA-A, ExTRI, HTRI, NTNU.Curated, TRRUST; PMID 11410524, 19299558, 7806493, 8688489, 8884985, 8939459]
- JUN complex induces transcription of IL1A [CytReg, DoRothEA-A, ExTRI, HTRI, NTNU.Curated, TRRUST; PMID 11410524, 19299558, 7806493, 8688489, 8884985, 8939459]
- JUNB complex induces transcription of IL1A [CytReg, DoRothEA-A, ExTRI, HTRI, NTNU.Curated, TRRUST; PMID 11410524, 19299558, 7806493, 8688489, 8884985, 8939459]
- JUNB+JUND complex induces transcription of IL1A [CytReg, DoRothEA-A, ExTRI, HTRI, NTNU.Curated, TRRUST; PMID 11410524, 19299558, 7806493, 8688489, 8884985, 8939459]
- JUND complex induces transcription of IL1A [CytReg, DoRothEA-A, ExTRI, HTRI, NTNU.Curated, TRRUST; PMID 11410524, 19299558, 7806493, 8688489, 8884985, 8939459]
- JUN+JUNB complex induces transcription of IL1A [CytReg, DoRothEA-A, ExTRI, HTRI, NTNU.Curated, TRRUST; PMID 11410524, 19299558, 7806493, 8688489, 8884985, 8939459]
- JUN+JUND complex induces transcription of IL1A [CytReg, DoRothEA-A, ExTRI, HTRI, NTNU.Curated, TRRUST; PMID 11410524, 19299558, 7806493, 8688489, 8884985, 8939459]
- RELA (Transcription factor p65) activates (majority of sources) or inhibits IL1A [CytReg, KEGG, TRRUST, DoRothEA confidence A; PMID 17612514, 21106671, 21131967, 23195252, 27076634, 27371733]
- SP1 (Transcription factor Sp1) induces transcription of IL1A [CytReg, DoRothEA-A, ExTRI, HTRI, HTRIdb, RegNetwork, TRED, DoRothEA confidence A; PMID 11051106, 15863387, 17312152, 17906119, 21139583]
- NR3C1 (Glucocorticoid receptor) induces transcription of IL1A [CytReg, GEREDB; PMID 10465310, 27076634, 27371733]
- JUN (Transcription factor Jun) induces transcription of IL1A [CytReg, DoRothEA-A, HTRI, HTRIdb, KEGG, NTNU.Curated, TRRUST, DoRothEA confidence A; PMID 19299558, 8688489]
- NFKB1 (Nuclear factor NF-kappa-B p105 subunit) represses transcription of IL1A [ExTRI, KEGG, RegNetwork, TRED, TRRUST, DoRothEA confidence A; PMID 17513725, 17612514]
- REL (Proto-oncogene c-Rel) induces transcription of IL1A [CytReg, ExTRI; PMID 17513725, 23195252]
- BCL6 (B-cell lymphoma 6 protein) induces transcription of IL1A [CytReg; PMID 21106671]
- ETV6 (Transcription factor ETV6) induces transcription of IL1A [CytReg; PMID 19299558]
- FOS (Protein c-Fos) induces transcription of IL1A [CytReg, DoRothEA-A, HTRI, HTRIdb, KEGG, TRRUST, DoRothEA confidence A; PMID 8688489]
- GATA1 (Erythroid transcription factor) induces transcription of IL1A [CytReg; PMID 22110660]
- NFE2L2 (Nuclear factor erythroid 2-related factor 2) induces transcription of IL1A [CytReg; PMID 27211851]
- SP7 (Transcription factor Sp7) induces transcription of IL1A [CytReg, ExTRI, GEREDB; PMID 18234967]
- Transcription factors without a cited paper, each regulates transcription of IL1A: CEBPA [PAZAR, RegNetwork, TRED, DoRothEA confidence A]
- hsa-miR-142-3p targets the mRNA of IL1A [miRTarBase; PMID 22870299]
- hsa-miR-191 targets the mRNA of IL1A [miRTarBase; PMID 20924108]
- hsa-miR-4802-3p targets the mRNA of IL1A [ncRDeathDB; PMID 25462332]
- Small molecules without a cited paper, each acts on IL1A: 5746 [CancerDrugsDB]
- Binding partners, no direction known: CAMK2B [Cui2007, Wang]; GATA4 [KEGG]; HAX1 [HINT, HPRD, InnateDB, IntAct, Lit-BM-17, SPIKE; PMID 11554782, 16971486, 25416956, 16189514]; IL12A [Cui2007, Wang]; IL1A [HINT, HPRD, NetPath; PMID 11554782, 2946959, 17507369, 7775431, 7878046, 9862719]; IL3 [Cui2007, Wang]; MYD88 [NetPath, Wang; PMID 17507369]; NDN [HPRD, InnateDB, Lit-BM-17; PMID 12913118]; NFKBIE [HPRD, SPIKE; PMID 10998424, 16189514]; S100A13 [HINT, HPRD, InnateDB, SPIKE; PMID 12746488, 21270123, 16189514]

Intercellular roles and location: extracellular, intracellular, ligand, secreted
SIGNOR pathways: IL1 Signaling ; iCAF signaling in PDAC
NetPath pathways: Interleukin-1 (IL-1)
SignaLink pathways: JAK/STAT; Receptor tyrosine kinase